# FadR regulon

Organism: Shewanella denitrificans OS217
Source: RegPrecise 3
Regulator type: Transcription factor
Regulation mode: repressor (activator)
Size: 6 genes in 5 operons
Method: comparative genomics reconstruction; positions are relative to the first gene's start codon

Regulated operons:
Operon fadI-fadJ
  Site: TGATGGTCAGACCAGAA at -88 (score 4.7)
  fadI (Sden_1529): FadI component of anaerobic fatty acid oxidation complex
  fadJ (Sden_1530): FadJ component of anaerobic fatty acid oxidation complex
Operon fadL
  Site: AACTGGTCGGAGTTGTT at -76 (score 4.8)
  fadL (Sden_1414): Long-chain fatty acid transport protein
Operon SO0572
  Site: AACTGGACTGACCAGTA at -29 (score 4.8)
  SO0572 (Sden_0534): Enoyl-CoA hydratase (EC 4.2.1.17)
Operon fadR
  Site: CTCTGGTATGATCAGTC at -47 (score 3.5)
  fadR (Sden_1635): Transcriptional regulator for fatty acid degradation FadR, GntR family
Operon fadE
  Site: CACAGGTCTGACCACGG at -88 (score 3.5)
  fadE (Sden_1764): Acyl-CoA dehydrogenase, short-chain specific (EC 1.3.99.2)

Biological process: Fatty acid degradation
Effector: Palmitoyl-CoA; Oleoyl-CoA
Regulator family: GntR/Others
Regulator locus tag: Sden_1635
Regulog: FadR - Shewanellaceae
